akt signaling pathway

Organism: Homo sapiens
Source: BioCarta (as imported by the Pathway Interaction Database) aktpathway

Outcomes:
- protein ubiquitination: positive regulators: IKK-alpha (CHUK) {active}
- cell survival: positive regulators: BAD {active}
- cell survival: positive regulators: NF-kappa-B {form 2}
- cell survival: positive regulators: Caspase 9 (CASP9) {inactive}
- cell survival: positive regulators: 14-3-3/Forkhead Transcription Factors
- apoptosis: positive regulators: BAD
- apoptosis: positive regulators: Caspase 9 (CASP9)

Steps (the source gives no order; links and order are inferred where one step's product is used by another):

Step 1: Complex assembly
Equation: GH (GH1) [extracellular region] + GH R (GHR) → GH/GH R
Where:
  GH/GH R = complex of GH (GH1), GH R (GHR)
Followed by: step 2

Step 2
Equation: PI3K → PI3K {active}
Catalysed by: GH/GH R
Where:
  PI3K = complex of PI3K regulatory subunit polypeptide 1 (PIK3R1), phosphatidylinositol-4,5-bisphosphate 3-kinase (PIK3CA)
  PI3K {active} = complex of PI3K regulatory subunit polypeptide 1 (PIK3R1), phosphatidylinositol-4,5-bisphosphate 3-kinase (PIK3CA)
Followed by: step 3

Step 3
Equation: PIP2 → PIP3
Catalysed by: PI3K {active}
Followed by: step 4

Step 4
Equation: PDK-1 (PDPK1) → PDK-1 (PDPK1) {active}
Catalysed by: PIP3
Followed by: step 5

Step 5
Equation: AKT (AKT1) → AKT (AKT1) {active}
Catalysed by: PDK-1 (PDPK1) {active}
Followed by: step 7, step 9, step 10, step 12, step 6, step 11, apoptosis, cell survival

Step 6
Equation: AKT (AKT1) {active} → AKT (AKT1)
Catalysed by: PPP2CA
Followed by: step 5

Step 7
Equation: Forkhead Transcription Factors → Forkhead Transcription Factors {active}
Compartment: cytoplasm
Catalysed by: AKT (AKT1) {active}
Where:
  Forkhead Transcription Factors = any of FKHR (FOXO1), AFX (FOXO4), FKHRL1 (FOXO3)
  Forkhead Transcription Factors {active} = any of FKHR (FOXO1), AFX (FOXO4), FKHRL1 (FOXO3)
Followed by: step 8

Step 8: Complex assembly
Equation: 14-3-3 (YWHAH) + Forkhead Transcription Factors {active} [cytoplasm] → 14-3-3/Forkhead Transcription Factors
Where:
  14-3-3/Forkhead Transcription Factors = complex of 14-3-3 (YWHAH), Forkhead Transcription Factors {active}
Followed by: cell survival

Step 9
Equation: IKK-alpha (CHUK) → IKK-alpha (CHUK) {active}
Catalysed by: AKT (AKT1) {active}
Followed by: protein ubiquitination

Step 10
Equation: Caspase 9 (CASP9) → Caspase 9 (CASP9) {inactive}
Catalysed by: AKT (AKT1) {active}
Followed by: cell survival

Step 11
Equation: BAD → BAD {active}
Catalysed by: AKT (AKT1) {active}
Followed by: cell survival

Step 12: Complex assembly
Equation: HSP90 (HSP90AA1) + AKT (AKT1) {active} → HSP90/AKT
Where:
  HSP90/AKT = complex of AKT (AKT1) {active}, HSP90 (HSP90AA1)

Step 13: Transport
Equation: Forkhead Transcription Factors [cytoplasm] → Forkhead Transcription Factors [nucleus]
Followed by: step 14

Step 14: Gene expression
Product: FAS L (FASLG)
Positive regulators: Forkhead Transcription Factors [nucleus]
Followed by: apoptosis

Genes (17): AKT1, BAD, CASP9, CHUK, FASLG, FOXO1, FOXO3, FOXO4, GH1, GHR, HSP90AA1, PDPK1, PIK3CA, PIK3R1, PPP2CA, RELA, YWHAH